microRNA: hsa-miR-6800-3p
Species: Homo sapiens
Database: miRTarBase
Content: experimentally tested microRNA to target interactions; genes are those of the organism named

Weak evidence from HITS-CLIP, PMID 19536157 (12):
- CSNK1G3 (casein kinase 1 gamma 3)
- MTPN (myotrophin)
- MAPKBP1 (mitogen-activated protein kinase binding protein 1)
- ENTPD4 (ectonucleoside triphosphate diphosphohydrolase 4)
- VPS8 (VPS8 subunit of CORVET complex)
- PAFAH2 (platelet activating factor acetylhydrolase 2)
- MBOAT2 (membrane bound glycerophospholipid O-acyltransferase 2)
- NCS1 (neuronal calcium sensor 1)
- RHOA (ras homolog family member A)
- BACE2 (beta-secretase 2)
- TMPRSS5 (transmembrane serine protease 5)
- GRIN2A (glutamate ionotropic receptor NMDA type subunit 2A)

Weak evidence from HITS-CLIP, PMID 23313552 (1):
NR3C1

Weak evidence from HITS-CLIP, PMID 23824327 (37):
CCRL2 CYP2B6 CCR5 FAXC PLAAT3 DNAJB13 COX20 TDRD6 ZNF517 NDUFB5 C8orf33 DNAH10OS SPATA13 FBXO9 GPR78 SORCS2 BMPR2 DLX3 CHCHD3 ONECUT3 RPS15A SYNJ2BP MELK PCP4L1 ZNF799
MVB12B RSKR QNG1 RRAGC PRLR PDLIM5 TIMM10 ASAH2B AIFM2 TRIM66 LCOR DIAPH1

Weak evidence from HITS-CLIP, PMID 24906430 (1):
ASAH2

Weak evidence from HITS-CLIP, PMID 27418678 (2):
- CHRDL1 (chordin like 1)
- ZRSR2P1 (ZRSR2 pseudogene 1)

Weak evidence from PAR-CLIP, PMID 20371350 (3):
- KIAA0408 (KIAA0408)
- FEN1 (flap structure-specific endonuclease 1)
- ZNF557 (zinc finger protein 557)

Weak evidence from PAR-CLIP, PMID 21572407 (2):
CLIC4, RAB5B

Weak evidence from PAR-CLIP, PMID 22012620 (1):
- TBPL2 (TATA-box binding protein like 2)

Weak evidence from PAR-CLIP, PMID 22100165 (1):
PSMA5

Weak evidence from PAR-CLIP, PMID 22291592 (2):
SYNGR1, TRIM67

Weak evidence from PAR-CLIP, PMID 23446348 (1):
- OBI1 (ORC ubiquitin ligase 1)

Weak evidence from PAR-CLIP, PMID 23592263 (4):
KLHDC3, PPP1R15B, SEC23A, TMEM126B

Weak evidence from PAR-CLIP, PMID 23708386 (1):
- ZBTB39 (zinc finger and BTB domain containing 39)

Weak evidence from PAR-CLIP, PMID 24398324 (1):
IGSF3

Weak evidence from PAR-CLIP, PMID 26701625 (2):
- EEF2 (eukaryotic translation elongation factor 2)
- HLA-C (major histocompatibility complex, class I, C)

Weak evidence from PAR-CLIP, PMID 27292025 (2):
ARL6 LINC03040
